Pathway figure: Sphingolipid metabolic interconversions in the brain
Paper: Neurons and Oligodendrocytes Recycle Sphingosine 1-Phosphate to Ceramide. Jingdong Qin, et al. J Biol Chem. 2010 May 7;285(19):14134-14143. PMC2863199, F8

Caption: Sphingolipid metabolic interconversions in the brain. The de novo pathway of ceramide formation consists of consequential generation of 3-keto-DHSph, DHSph, DHCer, and Cer. Cer are also produced via catabolic degradation of SM and glycosphingolipids by sphingomyelinases and β-galactosidase. Cer is further hydrolyzed by ceramidases to Sph, which is consequently converted to S1P by kinases SphK1 and SphK2. S1P can be degraded to ethanolamine phosphate and hexadecanal by a S1P lyase or recycled (via phosphatases) to Sph and then reacylated to ceramides. Other sources of ceramide in brain cells include Cer1P (via a Cer 1P-phosphatase), and C2-ceramide (see the Introduction and Ref. ) S1P appears to be protective and Sph and C16/18:0-Cer are proapoptotic, as revealed by experimental manipulation of primary cultures on neurons and oligodendrocytes and analyses of multiple sclerosis brain tissue.
